6-hydroxy-2,5,7,8-tetramethylchroman-2-carboxylic acid
Mus musculus, Comparative Toxicogenomics Database, MeSH C010643

Interactions in context:
- 6-hydroxy-2,5,7,8-tetramethylchroman-2-carboxylic acid inhibits the reaction [Griseofulvin results in increased activity of ALAS1 protein] (PMID 24523661)
- [Ascorbic Acid co-treated with 6-hydroxy-2,5,7,8-tetramethylchroman-2-carboxylic acid] inhibits the reaction [Griseofulvin results in increased activity of ALAS1 protein] (PMID 24523661)
- 6-hydroxy-2,5,7,8-tetramethylchroman-2-carboxylic acid inhibits the reaction [anandamide results in increased cleavage of CASP3 protein] (PMID 26513129)
- 6-hydroxy-2,5,7,8-tetramethylchroman-2-carboxylic acid inhibits the reaction [T-2 Toxin results in decreased expression of COX4I1 protein] (PMID 27363784)
- 6-hydroxy-2,5,7,8-tetramethylchroman-2-carboxylic acid inhibits the reaction [anandamide results in increased expression of DDIT3 protein] (PMID 26513129)
- 6-hydroxy-2,5,7,8-tetramethylchroman-2-carboxylic acid inhibits the reaction [cobaltous chloride results in increased phosphorylation of FYN protein] (PMID 20850416)
- 6-hydroxy-2,5,7,8-tetramethylchroman-2-carboxylic acid inhibits the reaction [Antimycin A results in increased expression of and results in increased secretion of IL6 protein] (PMID 21381053)
- 6-hydroxy-2,5,7,8-tetramethylchroman-2-carboxylic acid inhibits the reaction [manganese chloride promotes the reaction [Lipopolysaccharides results in increased expression of IL6 protein]] (PMID 15601679)
- 6-hydroxy-2,5,7,8-tetramethylchroman-2-carboxylic acid inhibits the reaction [T-2 Toxin results in decreased expression of NRF1 protein] (PMID 27363784)
- 6-hydroxy-2,5,7,8-tetramethylchroman-2-carboxylic acid inhibits the reaction [T-2 Toxin results in decreased expression of PPARGC1A protein] (PMID 27363784)
- 6-hydroxy-2,5,7,8-tetramethylchroman-2-carboxylic acid inhibits the reaction [T-2 Toxin results in decreased expression of TFAM protein] (PMID 27363784)
- 6-hydroxy-2,5,7,8-tetramethylchroman-2-carboxylic acid inhibits the reaction [Antimycin A results in increased expression of and results in increased secretion of TNF protein] (PMID 21381053)
- 6-hydroxy-2,5,7,8-tetramethylchroman-2-carboxylic acid inhibits the reaction [Antimycin A results in increased expression of TNFSF11 protein] (PMID 21381053)
- 6-hydroxy-2,5,7,8-tetramethylchroman-2-carboxylic acid inhibits the reaction [cobaltous chloride results in increased secretion of VEGFA protein] (PMID 20850416)

Effects on cell and tissue processes:
- 6-hydroxy-2,5,7,8-tetramethylchroman-2-carboxylic acid inhibits the reaction [Dexamethasone results in increased apoptotic process], in Lymphocytes, Cell Line, Tumor (PMID 17180084)
- 6-hydroxy-2,5,7,8-tetramethylchroman-2-carboxylic acid inhibits the reaction [[DMPK mutant form co-treated with methylmercuric chloride] results in increased apoptotic process], in Myoblasts, Cell Line (PMID 9694217)
- 6-hydroxy-2,5,7,8-tetramethylchroman-2-carboxylic acid inhibits the reaction [Hemin results in increased apoptotic process], in Cell Line, Cerebral Cortex, Microvessels (PMID 20737478)
- 6-hydroxy-2,5,7,8-tetramethylchroman-2-carboxylic acid inhibits the reaction [ferric chloride results in increased cell death], in Cerebral Cortex, Neurons, Cells, Cultured (PMID 9930745)
- 6-hydroxy-2,5,7,8-tetramethylchroman-2-carboxylic acid inhibits the reaction [anandamide results in decreased cellular metabolic process], in Keratinocytes, Cell Line, Tumor (PMID 26513129)
- 6-hydroxy-2,5,7,8-tetramethylchroman-2-carboxylic acid inhibits the reaction [anandamide results in increased cysteine-type endopeptidase activity], in Keratinocytes, Cell Line, Tumor (PMID 26513129)
- 6-hydroxy-2,5,7,8-tetramethylchroman-2-carboxylic acid inhibits the reaction [[Particulate Matter results in increased detection of oxidative stress] which results in increased abundance of Reactive Oxygen Species], in Macrophages, Cell Line, Transformed (PMID 37919797)
- 6-hydroxy-2,5,7,8-tetramethylchroman-2-carboxylic acid inhibits the reaction [[anandamide affects glutathione metabolic process] which results in decreased abundance of Glutathione], in Keratinocytes, Cell Line, Tumor (PMID 26513129)
- [6-hydroxy-2,5,7,8-tetramethylchroman-2-carboxylic acid co-treated with Ascorbic Acid] inhibits the reaction [Griseofulvin results in increased lipid catabolic process], in Liver (PMID 24523661)
- 6-hydroxy-2,5,7,8-tetramethylchroman-2-carboxylic acid inhibits the reaction [[anandamide affects lipid catabolic process] which results in increased abundance of 4-hydroxy-2-nonenal metabolite], in Keratinocytes, Cell Line, Tumor (PMID 26513129)
- 6-hydroxy-2,5,7,8-tetramethylchroman-2-carboxylic acid inhibits the reaction [Griseofulvin results in increased lipid catabolic process], in Liver (PMID 24523661)
- 6-hydroxy-2,5,7,8-tetramethylchroman-2-carboxylic acid inhibits the reaction [[PINK1 protein affects the susceptibility to Rotenone] which affects long-term synaptic depression], in Corpus Striatum, GABAergic Neurons (PMID 26916954)
- 6-hydroxy-2,5,7,8-tetramethylchroman-2-carboxylic acid inhibits the reaction [[PINK1 protein affects the susceptibility to Rotenone] which affects long-term synaptic potentiation], in Corpus Striatum, GABAergic Neurons (PMID 26916954)
- 6-hydroxy-2,5,7,8-tetramethylchroman-2-carboxylic acid results in decreased melanin biosynthetic process, in Skin, Cell Line, Tumor (PMID 27586645)
- 6-hydroxy-2,5,7,8-tetramethylchroman-2-carboxylic acid inhibits the reaction [Silicon Dioxide results in increased necrotic cell death], in Pulmonary Alveoli, Macrophages, Cells, Cultured (PMID 34170461)
- 6-hydroxy-2,5,7,8-tetramethylchroman-2-carboxylic acid inhibits the reaction [Antimycin A results in increased negative regulation of cell population proliferation], in Osteoblasts, Cell Line (PMID 21381053)
- 6-hydroxy-2,5,7,8-tetramethylchroman-2-carboxylic acid inhibits the reaction [Antimycin A results in increased positive regulation of cytosolic calcium ion concentration], in Osteoblasts, Cell Line (PMID 21381053)
- 6-hydroxy-2,5,7,8-tetramethylchroman-2-carboxylic acid results in decreased positive regulation of mast cell degranulation, in Mast Cells (PMID 20850416)
- 6-hydroxy-2,5,7,8-tetramethylchroman-2-carboxylic acid inhibits the reaction [T-2 Toxin results in decreased positive regulation of mitochondrion organization], in Embryonic Stem Cells, Cells, Cultured (PMID 27363784)
- 6-hydroxy-2,5,7,8-tetramethylchroman-2-carboxylic acid inhibits the reaction [N-(2-aminoethyl)glycine results in increased positive regulation of neuron death], in Cerebral Cortex, Neurons, Neuroglia, Cells, Cultured (PMID 32585217)
- 6-hydroxy-2,5,7,8-tetramethylchroman-2-carboxylic acid promotes the reaction [Dizocilpine Maleate inhibits the reaction [beta-N-methylamino-L-alanine results in increased positive regulation of neuron death]], in Cerebral Cortex, Neurons, Astrocytes, Cells, Cultured (PMID 17098435)
- [6-methyl-2-(phenylethynyl)pyridine co-treated with 6-hydroxy-2,5,7,8-tetramethylchroman-2-carboxylic acid] promotes the reaction [Dizocilpine Maleate inhibits the reaction [beta-N-methylamino-L-alanine results in increased positive regulation of neuron death]], in Cerebral Cortex, Neurons, Astrocytes, Cells, Cultured (PMID 17098435)
- 6-hydroxy-2,5,7,8-tetramethylchroman-2-carboxylic acid inhibits the reaction [T-2 Toxin results in decreased positive regulation of p38MAPK cascade], in Embryonic Stem Cells, Cells, Cultured (PMID 27363784)
- 6-hydroxy-2,5,7,8-tetramethylchroman-2-carboxylic acid inhibits the reaction [T-2 Toxin results in increased positive regulation of reactive oxygen species biosynthetic process], in Embryonic Stem Cells, Cells, Cultured (PMID 27363784)
- 6-hydroxy-2,5,7,8-tetramethylchroman-2-carboxylic acid results in increased positive regulation of reactive oxygen species metabolic process, in Osteoblasts, Cell Line (PMID 21381053)
- [6-hydroxy-2,5,7,8-tetramethylchroman-2-carboxylic acid results in increased positive regulation of reactive oxygen species metabolic process] which results in decreased abundance of Reactive Oxygen Species, in Osteoblasts, Cell Line (PMID 21381053)
- 6-hydroxy-2,5,7,8-tetramethylchroman-2-carboxylic acid inhibits the reaction [Silicon Dioxide results in decreased P-type sodium:potassium-exchanging transporter activity], in Pulmonary Alveoli, Macrophages, Cells, Cultured (PMID 34170461)
- 6-hydroxy-2,5,7,8-tetramethylchroman-2-carboxylic acid inhibits the reaction [[anandamide affects reactive oxygen species metabolic process] which results in increased abundance of Reactive Oxygen Species], in Keratinocytes, Cell Line, Tumor (PMID 26513129)
- 6-hydroxy-2,5,7,8-tetramethylchroman-2-carboxylic acid inhibits the reaction [[Silicon Dioxide affects reactive oxygen species metabolic process] which results in increased abundance of Reactive Oxygen Species], in Pulmonary Alveoli, Macrophages, Cells, Cultured (PMID 34170461)
- 6-hydroxy-2,5,7,8-tetramethylchroman-2-carboxylic acid inhibits the reaction [TNF protein results in increased wound healing, spreading of cells], in Hepatocytes, Cell Line, Tumor (PMID 24316229)
